Pcdha11 (MGI:MGI:1298372)
GO-CAM causal activity model. Organism: Mus musculus.

Other statements:
- Pcdha11 (located in membrane) [direct assay: PMID 15347688]